Regulon: GalR regulon
Species: Lactobacillus reuteri JCM 1112
Database: RegPrecise 3
Biological process: Galactosides utilization; Galactose utilization
Effector: Galactose
Regulator family: LacI
Regulator locus tag: LAR_0856, LAR_1660
Regulog: GalR - Lactobacillaceae
Regulator type: Transcription factor
Regulation mode: repressor
Size: 7 genes in 4 operons
Method: comparative genomics reconstruction; positions are relative to the first gene's start codon

Regulated operons:
Operon lacL-lacM
  Site: AAAATTTACGTAAATTTTA at -95 (score 4.9)
  lacL (LAR_0276): Beta-galactosidase large subunit (EC 3.2.1.23)
  lacM (LAR_0277): Beta-galactosidase small subunit (EC 3.2.1.23)
Operon melA
  Site: ATATTTTTAGTAAACGTTT at -128 (score 5.4)
  melA (LAR_0857): Alpha-galactosidase (EC 3.2.1.22)
Operon galR
  Site: AAACGTTTACTAAAAATAT at -54 (score 5.5)
  galR (LAR_0856): Galactose utilization transcriptional regulator GalR, LacI family
Operon galK-galT-galR
  Site: TTGTATTTAGTAAAAGTTT at -53 (score 4.9)
  galK (LAR_1662): Galactokinase (EC 2.7.1.6)
  galT (LAR_1661): Galactose-1-phosphate uridylyltransferase (EC 2.7.7.10)
  galR (LAR_1660): Galactose utilization transcriptional regulator GalR, LacI family
